CmlS, Flavin-dependent halogenase (MITE MITE0000479; uniprot F2RB87, genpept CCA54215.1)

Organism: Streptomyces venezuelae ATCC 10712
Cluster: chloramphenicol (MIBiG BGC0000893)
Cofactors: Coenzyme A, FAD, NAD, NADP
Auxiliary enzymes: CmlK (Long-chain fatty acid CoA ligase)
Dichlorination of CoA-S-acetoacetyl in the chloramphenicol pathway. No specific flavin reductase was identified in this genecluster. Additional GenPept: AAK08979.2

Reaction 1: halogenation. Dichlorination of acetoacetyl-CoA, catalyzed through E44 residue, which removes structurally protons reducing the acidity in the pocket.
  *SC(=O)CC(C)=O => *SC(=O)C(Cl)Cl [intermediate]
  reaction SMARTS: [#6]-[#6](-[#6:4]-[#6:5](-[#16:7]-[*])=[#8:6])=[#8]>>Cl-[#6:4](-[Cl])-[#6:5](-[#16:7]-[*])=[#8:6]
  evidence: Knock-out studies; doi:10.1016/j.jmb.2010.01.020, doi:10.1099/mic.0.26319-0

References: doi:10.1016/j.jmb.2010.01.020, doi:10.1099/mic.0.26319-0, doi:10.1107/S1744309108043091